# CueR regulon

Organism: Roseovarius nubinhibens ISM
Source: RegPrecise 3
Regulator type: Transcription factor
Regulation mode: activator (repressor)
Size: 2 genes in 2 operons
Method: comparative genomics reconstruction; positions are relative to the first gene's start codon

Regulated operons:
Operon copA
  Site: ACCTTCCAGTTGCTGGAAGCC at -128 (score 5)
  copA (ISM_17435): Copper-translocating P-type ATPase (EC 3.6.3.4)
Operon copZ
  Site: ACCTTCCCATAGGGGGACGGC at -51 (score 5.1)
  copZ (ISM_17460): Copper chaperone

Biological process: Copper resistance
Effector: Copper ion, (Cu+)
Regulator family: MerR
Regulator locus tag: ISM_11680
Regulog: CueR - Rhodobacterales
